Schematic diagram illustrating the uptake pathway of exogenous hemin and cellular function and the access to cytochrome protein assemble in S
Differential gene content and gene expression for bacterial evolution and speciation of Shewanella in terms of biosynthesis of heme and heme-requiring proteins. Jingcheng Dai, et al. BMC Microbiol. 2019;19:173. PMC6664582, F8

Schematic diagram illustrating the uptake pathway of exogenous hemin and cellular function and the access to cytochrome protein assemble in S. oneidensis MR-1 strain. Only the supplement of exogenous hemin made it possible to delete both hemH1 and hemH2 genes simultaneously in MR-1. The MR-1 strain could uptake exogenous hemin to compensate for loss of endogenous heme synthesis via the hemin uptake system. The hemin was transported into the cells and was mainly utilized to synthesize the respiration-related hemoproteins, especially the aerobic respiration-related proteins cytochrome c oxidase prior to other heme-requiring proteins such as catalase, peroxidase, and nitrate reductase. The upward red arrow indicates the upregulation of gene expression, the downward red arrow indicates the decrease of enzyme activity

Automatic matches of the figure's words to Homo sapiens gene names (unchecked): PAEP
